L-selenocysteine Biosynthesis (MetaCyc pathway class)

ModelSEED biochemistry holds 6 reactions in this class.

Broader classes: Proteinogenic Amino Acid Biosynthesis; Amino Acid Biosynthesis

Pathways whose reactions all fall in this class (2):
- L-selenocysteine biosynthesis I (bacteria) (3 reactions)
- L-selenocysteine biosynthesis II (archaea and eukaryotes) (5 reactions)